dimethylamine
Rattus norvegicus, Comparative Toxicogenomics Database, MeSH C034516

Interactions in context:
- dimethylamine binds to and results in decreased activity of HRH3 protein (PMID 17169555)
